Curated chemical-gene interactions, Comparative Toxicogenomics Database (part 82 of 110)
Organism: Homo sapiens

- [NOG protein co-treated with Phenylmercuric Acetate co-treated with the compound co-treated with 4-(5-benzo(1,3)dioxol-5-yl-4-pyridin-2-yl-1H-imidazol-2-yl)benzamide] results in decreased expression of SLC25A53 mRNA (PMID 27188386)
- [NOG protein co-treated with Phenylmercuric Acetate co-treated with the compound co-treated with 4-(5-benzo(1,3)dioxol-5-yl-4-pyridin-2-yl-1H-imidazol-2-yl)benzamide] results in decreased expression of SLC32A1 mRNA (PMID 27188386)
- [NOG protein co-treated with Phenylmercuric Acetate co-treated with the compound co-treated with 4-(5-benzo(1,3)dioxol-5-yl-4-pyridin-2-yl-1H-imidazol-2-yl)benzamide] results in decreased expression of SLC35D4 mRNA (PMID 27188386)
- [NOG protein co-treated with Phenylmercuric Acetate co-treated with the compound co-treated with 4-(5-benzo(1,3)dioxol-5-yl-4-pyridin-2-yl-1H-imidazol-2-yl)benzamide] results in decreased expression of SLC35E2A mRNA (PMID 27188386)
- [NOG protein co-treated with Phenylmercuric Acetate co-treated with the compound co-treated with 4-(5-benzo(1,3)dioxol-5-yl-4-pyridin-2-yl-1H-imidazol-2-yl)benzamide] results in decreased expression of SLC35F3 mRNA (PMID 27188386)
- [NOG protein co-treated with Phenylmercuric Acetate co-treated with the compound co-treated with 4-(5-benzo(1,3)dioxol-5-yl-4-pyridin-2-yl-1H-imidazol-2-yl)benzamide] results in decreased expression of SLC35G1 mRNA (PMID 27188386)
- [NOG protein co-treated with Phenylmercuric Acetate co-treated with the compound co-treated with 4-(5-benzo(1,3)dioxol-5-yl-4-pyridin-2-yl-1H-imidazol-2-yl)benzamide] results in decreased expression of SLC39A10 mRNA (PMID 27188386)
- [NOG protein co-treated with Phenylmercuric Acetate co-treated with the compound co-treated with 4-(5-benzo(1,3)dioxol-5-yl-4-pyridin-2-yl-1H-imidazol-2-yl)benzamide] results in decreased expression of SLC3A1 mRNA (PMID 27188386)
- [NOG protein co-treated with Phenylmercuric Acetate co-treated with the compound co-treated with 4-(5-benzo(1,3)dioxol-5-yl-4-pyridin-2-yl-1H-imidazol-2-yl)benzamide] results in decreased expression of SLC4A11 mRNA (PMID 27188386)
- [NOG protein co-treated with Phenylmercuric Acetate co-treated with the compound co-treated with 4-(5-benzo(1,3)dioxol-5-yl-4-pyridin-2-yl-1H-imidazol-2-yl)benzamide] results in decreased expression of SLC4A8 mRNA (PMID 27188386)
- [NOG protein co-treated with Phenylmercuric Acetate co-treated with the compound co-treated with 4-(5-benzo(1,3)dioxol-5-yl-4-pyridin-2-yl-1H-imidazol-2-yl)benzamide] results in decreased expression of SLC6A11 mRNA (PMID 27188386)
- [NOG protein co-treated with Phenylmercuric Acetate co-treated with the compound co-treated with 4-(5-benzo(1,3)dioxol-5-yl-4-pyridin-2-yl-1H-imidazol-2-yl)benzamide] results in decreased expression of SLC6A15 mRNA (PMID 27188386)
- [NOG protein co-treated with Phenylmercuric Acetate co-treated with the compound co-treated with 4-(5-benzo(1,3)dioxol-5-yl-4-pyridin-2-yl-1H-imidazol-2-yl)benzamide] results in decreased expression of SLC6A8 mRNA (PMID 27188386)
- [NOG protein co-treated with Phenylmercuric Acetate co-treated with the compound co-treated with 4-(5-benzo(1,3)dioxol-5-yl-4-pyridin-2-yl-1H-imidazol-2-yl)benzamide] results in decreased expression of SLC7A3 mRNA (PMID 27188386)
- [NOG protein co-treated with Phenylmercuric Acetate co-treated with the compound co-treated with 4-(5-benzo(1,3)dioxol-5-yl-4-pyridin-2-yl-1H-imidazol-2-yl)benzamide] results in decreased expression of SLC8A2 mRNA (PMID 27188386)
- [NOG protein co-treated with Phenylmercuric Acetate co-treated with the compound co-treated with 4-(5-benzo(1,3)dioxol-5-yl-4-pyridin-2-yl-1H-imidazol-2-yl)benzamide] results in decreased expression of SLC9A3-OT1 mRNA (PMID 27188386)
- [NOG protein co-treated with Phenylmercuric Acetate co-treated with the compound co-treated with 4-(5-benzo(1,3)dioxol-5-yl-4-pyridin-2-yl-1H-imidazol-2-yl)benzamide] results in decreased expression of SLC9B2 mRNA (PMID 27188386)
- [NOG protein co-treated with Phenylmercuric Acetate co-treated with the compound co-treated with 4-(5-benzo(1,3)dioxol-5-yl-4-pyridin-2-yl-1H-imidazol-2-yl)benzamide] results in decreased expression of SLCO1A2 mRNA (PMID 27188386)
- [NOG protein co-treated with Phenylmercuric Acetate co-treated with the compound co-treated with 4-(5-benzo(1,3)dioxol-5-yl-4-pyridin-2-yl-1H-imidazol-2-yl)benzamide] results in decreased expression of SLF1 mRNA (PMID 27188386)
- [NOG protein co-treated with Phenylmercuric Acetate co-treated with the compound co-treated with 4-(5-benzo(1,3)dioxol-5-yl-4-pyridin-2-yl-1H-imidazol-2-yl)benzamide] results in decreased expression of SLITRK1 mRNA (PMID 27188386)
- [NOG protein co-treated with Phenylmercuric Acetate co-treated with the compound co-treated with 4-(5-benzo(1,3)dioxol-5-yl-4-pyridin-2-yl-1H-imidazol-2-yl)benzamide] results in decreased expression of SMAD2 mRNA (PMID 27188386)
- [NOG protein co-treated with Phenylmercuric Acetate co-treated with the compound co-treated with 4-(5-benzo(1,3)dioxol-5-yl-4-pyridin-2-yl-1H-imidazol-2-yl)benzamide] results in decreased expression of SMAD4 mRNA (PMID 27188386)
- [NOG protein co-treated with Phenylmercuric Acetate co-treated with the compound co-treated with 4-(5-benzo(1,3)dioxol-5-yl-4-pyridin-2-yl-1H-imidazol-2-yl)benzamide] results in decreased expression of SMC1A mRNA (PMID 27188386)
- [NOG protein co-treated with Phenylmercuric Acetate co-treated with the compound co-treated with 4-(5-benzo(1,3)dioxol-5-yl-4-pyridin-2-yl-1H-imidazol-2-yl)benzamide] results in decreased expression of SMIM17 mRNA (PMID 27188386)
- [NOG protein co-treated with Phenylmercuric Acetate co-treated with the compound co-treated with 4-(5-benzo(1,3)dioxol-5-yl-4-pyridin-2-yl-1H-imidazol-2-yl)benzamide] results in decreased expression of SMOC1 mRNA (PMID 27188386)
- [NOG protein co-treated with Phenylmercuric Acetate co-treated with the compound co-treated with 4-(5-benzo(1,3)dioxol-5-yl-4-pyridin-2-yl-1H-imidazol-2-yl)benzamide] results in decreased expression of SNCAIP mRNA (PMID 27188386)
- [NOG protein co-treated with Phenylmercuric Acetate co-treated with the compound co-treated with 4-(5-benzo(1,3)dioxol-5-yl-4-pyridin-2-yl-1H-imidazol-2-yl)benzamide] results in decreased expression of SNRK mRNA (PMID 27188386)
- [NOG protein co-treated with Phenylmercuric Acetate co-treated with the compound co-treated with 4-(5-benzo(1,3)dioxol-5-yl-4-pyridin-2-yl-1H-imidazol-2-yl)benzamide] results in decreased expression of SNRPA mRNA (PMID 27188386)
- [NOG protein co-treated with Phenylmercuric Acetate co-treated with the compound co-treated with 4-(5-benzo(1,3)dioxol-5-yl-4-pyridin-2-yl-1H-imidazol-2-yl)benzamide] results in decreased expression of SOAT1 mRNA (PMID 27188386)
- [NOG protein co-treated with Phenylmercuric Acetate co-treated with the compound co-treated with 4-(5-benzo(1,3)dioxol-5-yl-4-pyridin-2-yl-1H-imidazol-2-yl)benzamide] results in decreased expression of SOBP mRNA (PMID 27188386)
- [NOG protein co-treated with Phenylmercuric Acetate co-treated with the compound co-treated with 4-(5-benzo(1,3)dioxol-5-yl-4-pyridin-2-yl-1H-imidazol-2-yl)benzamide] results in decreased expression of SORCS1 mRNA (PMID 27188386)
- [NOG protein co-treated with Phenylmercuric Acetate co-treated with the compound co-treated with 4-(5-benzo(1,3)dioxol-5-yl-4-pyridin-2-yl-1H-imidazol-2-yl)benzamide] results in decreased expression of SORCS2 mRNA (PMID 27188386)
- [NOG protein co-treated with Phenylmercuric Acetate co-treated with the compound co-treated with 4-(5-benzo(1,3)dioxol-5-yl-4-pyridin-2-yl-1H-imidazol-2-yl)benzamide] results in decreased expression of SORL1 mRNA (PMID 27188386)
- [NOG protein co-treated with Phenylmercuric Acetate co-treated with the compound co-treated with 4-(5-benzo(1,3)dioxol-5-yl-4-pyridin-2-yl-1H-imidazol-2-yl)benzamide] results in decreased expression of SOX10 mRNA (PMID 27188386)
- [NOG protein co-treated with Phenylmercuric Acetate co-treated with the compound co-treated with 4-(5-benzo(1,3)dioxol-5-yl-4-pyridin-2-yl-1H-imidazol-2-yl)benzamide] results in decreased expression of SOX11 mRNA (PMID 27188386)
- [NOG protein co-treated with Phenylmercuric Acetate co-treated with the compound co-treated with 4-(5-benzo(1,3)dioxol-5-yl-4-pyridin-2-yl-1H-imidazol-2-yl)benzamide] results in decreased expression of SOX21 mRNA (PMID 27188386)
- [NOG protein co-treated with Phenylmercuric Acetate co-treated with the compound co-treated with 4-(5-benzo(1,3)dioxol-5-yl-4-pyridin-2-yl-1H-imidazol-2-yl)benzamide] results in decreased expression of SOX2 mRNA (PMID 27188386)
- [NOG protein co-treated with Phenylmercuric Acetate co-treated with the compound co-treated with 4-(5-benzo(1,3)dioxol-5-yl-4-pyridin-2-yl-1H-imidazol-2-yl)benzamide] results in decreased expression of SOX2-OT mRNA (PMID 27188386)
- [NOG protein co-treated with Phenylmercuric Acetate co-treated with the compound co-treated with 4-(5-benzo(1,3)dioxol-5-yl-4-pyridin-2-yl-1H-imidazol-2-yl)benzamide] results in decreased expression of SOX3 mRNA (PMID 27188386)
- [NOG protein co-treated with Phenylmercuric Acetate co-treated with the compound co-treated with 4-(5-benzo(1,3)dioxol-5-yl-4-pyridin-2-yl-1H-imidazol-2-yl)benzamide] results in decreased expression of SOX5 mRNA (PMID 27188386)
- [NOG protein co-treated with Phenylmercuric Acetate co-treated with the compound co-treated with 4-(5-benzo(1,3)dioxol-5-yl-4-pyridin-2-yl-1H-imidazol-2-yl)benzamide] results in decreased expression of SOX6 mRNA (PMID 27188386)
- [NOG protein co-treated with Phenylmercuric Acetate co-treated with the compound co-treated with 4-(5-benzo(1,3)dioxol-5-yl-4-pyridin-2-yl-1H-imidazol-2-yl)benzamide] results in decreased expression of SOX8 mRNA (PMID 27188386)
- [NOG protein co-treated with Phenylmercuric Acetate co-treated with the compound co-treated with 4-(5-benzo(1,3)dioxol-5-yl-4-pyridin-2-yl-1H-imidazol-2-yl)benzamide] results in decreased expression of SP4 mRNA (PMID 27188386)
- [NOG protein co-treated with Phenylmercuric Acetate co-treated with the compound co-treated with 4-(5-benzo(1,3)dioxol-5-yl-4-pyridin-2-yl-1H-imidazol-2-yl)benzamide] results in decreased expression of SP5 mRNA (PMID 27188386)
- [NOG protein co-treated with Phenylmercuric Acetate co-treated with the compound co-treated with 4-(5-benzo(1,3)dioxol-5-yl-4-pyridin-2-yl-1H-imidazol-2-yl)benzamide] results in decreased expression of SP8 mRNA (PMID 27188386)
- [NOG protein co-treated with Phenylmercuric Acetate co-treated with the compound co-treated with 4-(5-benzo(1,3)dioxol-5-yl-4-pyridin-2-yl-1H-imidazol-2-yl)benzamide] results in decreased expression of SPA17 mRNA (PMID 27188386)
- [NOG protein co-treated with Phenylmercuric Acetate co-treated with the compound co-treated with 4-(5-benzo(1,3)dioxol-5-yl-4-pyridin-2-yl-1H-imidazol-2-yl)benzamide] results in decreased expression of SPAG4 mRNA (PMID 27188386)
- [NOG protein co-treated with Phenylmercuric Acetate co-treated with the compound co-treated with 4-(5-benzo(1,3)dioxol-5-yl-4-pyridin-2-yl-1H-imidazol-2-yl)benzamide] results in decreased expression of SPAG6 mRNA (PMID 27188386)
- [NOG protein co-treated with Phenylmercuric Acetate co-treated with the compound co-treated with 4-(5-benzo(1,3)dioxol-5-yl-4-pyridin-2-yl-1H-imidazol-2-yl)benzamide] results in decreased expression of SPATA7 mRNA (PMID 27188386)
- [NOG protein co-treated with Phenylmercuric Acetate co-treated with the compound co-treated with 4-(5-benzo(1,3)dioxol-5-yl-4-pyridin-2-yl-1H-imidazol-2-yl)benzamide] results in decreased expression of SPIN3 mRNA (PMID 27188386)
- [NOG protein co-treated with Phenylmercuric Acetate co-treated with the compound co-treated with 4-(5-benzo(1,3)dioxol-5-yl-4-pyridin-2-yl-1H-imidazol-2-yl)benzamide] results in decreased expression of SPINK2 mRNA (PMID 27188386)
- [NOG protein co-treated with Phenylmercuric Acetate co-treated with the compound co-treated with 4-(5-benzo(1,3)dioxol-5-yl-4-pyridin-2-yl-1H-imidazol-2-yl)benzamide] results in decreased expression of SPON1 mRNA (PMID 27188386)
- [NOG protein co-treated with Phenylmercuric Acetate co-treated with the compound co-treated with 4-(5-benzo(1,3)dioxol-5-yl-4-pyridin-2-yl-1H-imidazol-2-yl)benzamide] results in decreased expression of SPON2 mRNA (PMID 27188386)
- [NOG protein co-treated with Phenylmercuric Acetate co-treated with the compound co-treated with 4-(5-benzo(1,3)dioxol-5-yl-4-pyridin-2-yl-1H-imidazol-2-yl)benzamide] results in decreased expression of SPRED1 mRNA (PMID 27188386)
- [NOG protein co-treated with Phenylmercuric Acetate co-treated with the compound co-treated with 4-(5-benzo(1,3)dioxol-5-yl-4-pyridin-2-yl-1H-imidazol-2-yl)benzamide] results in decreased expression of SPRY1 mRNA (PMID 27188386)
- [NOG protein co-treated with Phenylmercuric Acetate co-treated with the compound co-treated with 4-(5-benzo(1,3)dioxol-5-yl-4-pyridin-2-yl-1H-imidazol-2-yl)benzamide] results in decreased expression of SQLE mRNA (PMID 27188386)
- [NOG protein co-treated with Phenylmercuric Acetate co-treated with the compound co-treated with 4-(5-benzo(1,3)dioxol-5-yl-4-pyridin-2-yl-1H-imidazol-2-yl)benzamide] results in decreased expression of SRCIN1 mRNA (PMID 27188386)
- [NOG protein co-treated with Phenylmercuric Acetate co-treated with the compound co-treated with 4-(5-benzo(1,3)dioxol-5-yl-4-pyridin-2-yl-1H-imidazol-2-yl)benzamide] results in decreased expression of SREK1IP1 mRNA (PMID 27188386)
- [NOG protein co-treated with Phenylmercuric Acetate co-treated with the compound co-treated with 4-(5-benzo(1,3)dioxol-5-yl-4-pyridin-2-yl-1H-imidazol-2-yl)benzamide] results in decreased expression of SRGAP3 mRNA (PMID 27188386)
- [NOG protein co-treated with Phenylmercuric Acetate co-treated with the compound co-treated with 4-(5-benzo(1,3)dioxol-5-yl-4-pyridin-2-yl-1H-imidazol-2-yl)benzamide] results in decreased expression of SRSF12 mRNA (PMID 27188386)
- [NOG protein co-treated with Phenylmercuric Acetate co-treated with the compound co-treated with 4-(5-benzo(1,3)dioxol-5-yl-4-pyridin-2-yl-1H-imidazol-2-yl)benzamide] results in decreased expression of SRSF3 mRNA (PMID 27188386)
- [NOG protein co-treated with Phenylmercuric Acetate co-treated with the compound co-treated with 4-(5-benzo(1,3)dioxol-5-yl-4-pyridin-2-yl-1H-imidazol-2-yl)benzamide] results in decreased expression of SRSF5 mRNA (PMID 27188386)
- [NOG protein co-treated with Phenylmercuric Acetate co-treated with the compound co-treated with 4-(5-benzo(1,3)dioxol-5-yl-4-pyridin-2-yl-1H-imidazol-2-yl)benzamide] results in decreased expression of SRSF7 mRNA (PMID 27188386)
- [NOG protein co-treated with Phenylmercuric Acetate co-treated with the compound co-treated with 4-(5-benzo(1,3)dioxol-5-yl-4-pyridin-2-yl-1H-imidazol-2-yl)benzamide] results in decreased expression of SSBP2 mRNA (PMID 27188386)
- [NOG protein co-treated with Phenylmercuric Acetate co-treated with the compound co-treated with 4-(5-benzo(1,3)dioxol-5-yl-4-pyridin-2-yl-1H-imidazol-2-yl)benzamide] results in decreased expression of SSTR2 mRNA (PMID 27188386)
- [NOG protein co-treated with Phenylmercuric Acetate co-treated with the compound co-treated with 4-(5-benzo(1,3)dioxol-5-yl-4-pyridin-2-yl-1H-imidazol-2-yl)benzamide] results in decreased expression of SSX2IP mRNA (PMID 27188386)
- [NOG protein co-treated with Phenylmercuric Acetate co-treated with the compound co-treated with 4-(5-benzo(1,3)dioxol-5-yl-4-pyridin-2-yl-1H-imidazol-2-yl)benzamide] results in decreased expression of ST6GAL1 mRNA (PMID 27188386)
- [NOG protein co-treated with Phenylmercuric Acetate co-treated with the compound co-treated with 4-(5-benzo(1,3)dioxol-5-yl-4-pyridin-2-yl-1H-imidazol-2-yl)benzamide] results in decreased expression of ST6GALNAC5 mRNA (PMID 27188386)
- [NOG protein co-treated with Phenylmercuric Acetate co-treated with the compound co-treated with 4-(5-benzo(1,3)dioxol-5-yl-4-pyridin-2-yl-1H-imidazol-2-yl)benzamide] results in decreased expression of ST8SIA2 mRNA (PMID 27188386)
- [NOG protein co-treated with Phenylmercuric Acetate co-treated with the compound co-treated with 4-(5-benzo(1,3)dioxol-5-yl-4-pyridin-2-yl-1H-imidazol-2-yl)benzamide] results in decreased expression of STAR mRNA (PMID 27188386)
- [NOG protein co-treated with Phenylmercuric Acetate co-treated with the compound co-treated with 4-(5-benzo(1,3)dioxol-5-yl-4-pyridin-2-yl-1H-imidazol-2-yl)benzamide] results in decreased expression of STAT5A mRNA (PMID 27188386)
- [NOG protein co-treated with Phenylmercuric Acetate co-treated with the compound co-treated with 4-(5-benzo(1,3)dioxol-5-yl-4-pyridin-2-yl-1H-imidazol-2-yl)benzamide] results in decreased expression of STAT5B mRNA (PMID 27188386)
- [NOG protein co-treated with Phenylmercuric Acetate co-treated with the compound co-treated with 4-(5-benzo(1,3)dioxol-5-yl-4-pyridin-2-yl-1H-imidazol-2-yl)benzamide] results in decreased expression of STAU2 mRNA (PMID 27188386)
- [NOG protein co-treated with Phenylmercuric Acetate co-treated with the compound co-treated with 4-(5-benzo(1,3)dioxol-5-yl-4-pyridin-2-yl-1H-imidazol-2-yl)benzamide] results in decreased expression of STK32A mRNA (PMID 27188386)
- [NOG protein co-treated with Phenylmercuric Acetate co-treated with the compound co-treated with 4-(5-benzo(1,3)dioxol-5-yl-4-pyridin-2-yl-1H-imidazol-2-yl)benzamide] results in decreased expression of STK39 mRNA (PMID 27188386)
- [NOG protein co-treated with Phenylmercuric Acetate co-treated with the compound co-treated with 4-(5-benzo(1,3)dioxol-5-yl-4-pyridin-2-yl-1H-imidazol-2-yl)benzamide] results in decreased expression of STOM mRNA (PMID 27188386)
- [NOG protein co-treated with Phenylmercuric Acetate co-treated with the compound co-treated with 4-(5-benzo(1,3)dioxol-5-yl-4-pyridin-2-yl-1H-imidazol-2-yl)benzamide] results in decreased expression of STON1 mRNA (PMID 27188386)
- [NOG protein co-treated with Phenylmercuric Acetate co-treated with the compound co-treated with 4-(5-benzo(1,3)dioxol-5-yl-4-pyridin-2-yl-1H-imidazol-2-yl)benzamide] results in decreased expression of STOX1 mRNA (PMID 27188386)
- [NOG protein co-treated with Phenylmercuric Acetate co-treated with the compound co-treated with 4-(5-benzo(1,3)dioxol-5-yl-4-pyridin-2-yl-1H-imidazol-2-yl)benzamide] results in decreased expression of STRBP mRNA (PMID 27188386)
- [NOG protein co-treated with Phenylmercuric Acetate co-treated with the compound co-treated with 4-(5-benzo(1,3)dioxol-5-yl-4-pyridin-2-yl-1H-imidazol-2-yl)benzamide] results in decreased expression of STXBP1 mRNA (PMID 27188386)
- [NOG protein co-treated with Phenylmercuric Acetate co-treated with the compound co-treated with 4-(5-benzo(1,3)dioxol-5-yl-4-pyridin-2-yl-1H-imidazol-2-yl)benzamide] results in decreased expression of STYX mRNA (PMID 27188386)
- [NOG protein co-treated with Phenylmercuric Acetate co-treated with the compound co-treated with 4-(5-benzo(1,3)dioxol-5-yl-4-pyridin-2-yl-1H-imidazol-2-yl)benzamide] results in decreased expression of SUCLG2 mRNA (PMID 27188386)
- [NOG protein co-treated with Phenylmercuric Acetate co-treated with the compound co-treated with 4-(5-benzo(1,3)dioxol-5-yl-4-pyridin-2-yl-1H-imidazol-2-yl)benzamide] results in decreased expression of SULF1 mRNA (PMID 27188386)
- [NOG protein co-treated with Phenylmercuric Acetate co-treated with the compound co-treated with 4-(5-benzo(1,3)dioxol-5-yl-4-pyridin-2-yl-1H-imidazol-2-yl)benzamide] results in decreased expression of SUV39H2 mRNA (PMID 27188386)
- [NOG protein co-treated with Phenylmercuric Acetate co-treated with the compound co-treated with 4-(5-benzo(1,3)dioxol-5-yl-4-pyridin-2-yl-1H-imidazol-2-yl)benzamide] results in decreased expression of SYCE2 mRNA (PMID 27188386)
- [NOG protein co-treated with Phenylmercuric Acetate co-treated with the compound co-treated with 4-(5-benzo(1,3)dioxol-5-yl-4-pyridin-2-yl-1H-imidazol-2-yl)benzamide] results in decreased expression of SYN2 mRNA (PMID 27188386)
- [NOG protein co-treated with Phenylmercuric Acetate co-treated with the compound co-treated with 4-(5-benzo(1,3)dioxol-5-yl-4-pyridin-2-yl-1H-imidazol-2-yl)benzamide] results in decreased expression of SYNCRIP mRNA (PMID 27188386)
- [NOG protein co-treated with Phenylmercuric Acetate co-treated with the compound co-treated with 4-(5-benzo(1,3)dioxol-5-yl-4-pyridin-2-yl-1H-imidazol-2-yl)benzamide] results in decreased expression of SYNGR3 mRNA (PMID 27188386)
- [NOG protein co-treated with Phenylmercuric Acetate co-treated with the compound co-treated with 4-(5-benzo(1,3)dioxol-5-yl-4-pyridin-2-yl-1H-imidazol-2-yl)benzamide] results in decreased expression of SYT11 mRNA (PMID 27188386)
- [NOG protein co-treated with Phenylmercuric Acetate co-treated with the compound co-treated with 4-(5-benzo(1,3)dioxol-5-yl-4-pyridin-2-yl-1H-imidazol-2-yl)benzamide] results in decreased expression of SYT13 mRNA (PMID 27188386)
- [NOG protein co-treated with Phenylmercuric Acetate co-treated with the compound co-treated with 4-(5-benzo(1,3)dioxol-5-yl-4-pyridin-2-yl-1H-imidazol-2-yl)benzamide] results in decreased expression of SYT6 mRNA (PMID 27188386)
- [NOG protein co-treated with Phenylmercuric Acetate co-treated with the compound co-treated with 4-(5-benzo(1,3)dioxol-5-yl-4-pyridin-2-yl-1H-imidazol-2-yl)benzamide] results in decreased expression of SYT9 mRNA (PMID 27188386)
- [NOG protein co-treated with Phenylmercuric Acetate co-treated with the compound co-treated with 4-(5-benzo(1,3)dioxol-5-yl-4-pyridin-2-yl-1H-imidazol-2-yl)benzamide] results in decreased expression of TAC3 mRNA (PMID 27188386)
- [NOG protein co-treated with Phenylmercuric Acetate co-treated with the compound co-treated with 4-(5-benzo(1,3)dioxol-5-yl-4-pyridin-2-yl-1H-imidazol-2-yl)benzamide] results in decreased expression of TAF1B mRNA (PMID 27188386)
- [NOG protein co-treated with Phenylmercuric Acetate co-treated with the compound co-treated with 4-(5-benzo(1,3)dioxol-5-yl-4-pyridin-2-yl-1H-imidazol-2-yl)benzamide] results in decreased expression of TAF4B mRNA (PMID 27188386)
- [NOG protein co-treated with Phenylmercuric Acetate co-treated with the compound co-treated with 4-(5-benzo(1,3)dioxol-5-yl-4-pyridin-2-yl-1H-imidazol-2-yl)benzamide] results in decreased expression of TAF5L mRNA (PMID 27188386)
- [NOG protein co-treated with Phenylmercuric Acetate co-treated with the compound co-treated with 4-(5-benzo(1,3)dioxol-5-yl-4-pyridin-2-yl-1H-imidazol-2-yl)benzamide] results in decreased expression of TAF8 mRNA (PMID 27188386)
- [NOG protein co-treated with Phenylmercuric Acetate co-treated with the compound co-treated with 4-(5-benzo(1,3)dioxol-5-yl-4-pyridin-2-yl-1H-imidazol-2-yl)benzamide] results in decreased expression of TAF9B mRNA (PMID 27188386)
- [NOG protein co-treated with Phenylmercuric Acetate co-treated with the compound co-treated with 4-(5-benzo(1,3)dioxol-5-yl-4-pyridin-2-yl-1H-imidazol-2-yl)benzamide] results in decreased expression of TAFA5 mRNA (PMID 27188386)
- [NOG protein co-treated with Phenylmercuric Acetate co-treated with the compound co-treated with 4-(5-benzo(1,3)dioxol-5-yl-4-pyridin-2-yl-1H-imidazol-2-yl)benzamide] results in decreased expression of TAOK1 mRNA (PMID 27188386)
- [NOG protein co-treated with Phenylmercuric Acetate co-treated with the compound co-treated with 4-(5-benzo(1,3)dioxol-5-yl-4-pyridin-2-yl-1H-imidazol-2-yl)benzamide] results in decreased expression of TAPT1-AS1 mRNA (PMID 27188386)
- [NOG protein co-treated with Phenylmercuric Acetate co-treated with the compound co-treated with 4-(5-benzo(1,3)dioxol-5-yl-4-pyridin-2-yl-1H-imidazol-2-yl)benzamide] results in decreased expression of TAS2R14 mRNA (PMID 27188386)
- [NOG protein co-treated with Phenylmercuric Acetate co-treated with the compound co-treated with 4-(5-benzo(1,3)dioxol-5-yl-4-pyridin-2-yl-1H-imidazol-2-yl)benzamide] results in decreased expression of TASOR mRNA (PMID 27188386)
- [NOG protein co-treated with Phenylmercuric Acetate co-treated with the compound co-treated with 4-(5-benzo(1,3)dioxol-5-yl-4-pyridin-2-yl-1H-imidazol-2-yl)benzamide] results in decreased expression of TBC1D15 mRNA (PMID 27188386)
- [NOG protein co-treated with Phenylmercuric Acetate co-treated with the compound co-treated with 4-(5-benzo(1,3)dioxol-5-yl-4-pyridin-2-yl-1H-imidazol-2-yl)benzamide] results in decreased expression of TBC1D30 mRNA (PMID 27188386)
- [NOG protein co-treated with Phenylmercuric Acetate co-treated with the compound co-treated with 4-(5-benzo(1,3)dioxol-5-yl-4-pyridin-2-yl-1H-imidazol-2-yl)benzamide] results in decreased expression of TBC1D31 mRNA (PMID 27188386)
- [NOG protein co-treated with Phenylmercuric Acetate co-treated with the compound co-treated with 4-(5-benzo(1,3)dioxol-5-yl-4-pyridin-2-yl-1H-imidazol-2-yl)benzamide] results in decreased expression of TBL1XR1 mRNA (PMID 27188386)
- [NOG protein co-treated with Phenylmercuric Acetate co-treated with the compound co-treated with 4-(5-benzo(1,3)dioxol-5-yl-4-pyridin-2-yl-1H-imidazol-2-yl)benzamide] results in decreased expression of TCEA2 mRNA (PMID 27188386)
- [NOG protein co-treated with Phenylmercuric Acetate co-treated with the compound co-treated with 4-(5-benzo(1,3)dioxol-5-yl-4-pyridin-2-yl-1H-imidazol-2-yl)benzamide] results in decreased expression of TCEAL2 mRNA (PMID 27188386)
- [NOG protein co-treated with Phenylmercuric Acetate co-treated with the compound co-treated with 4-(5-benzo(1,3)dioxol-5-yl-4-pyridin-2-yl-1H-imidazol-2-yl)benzamide] results in decreased expression of TCEAL3 mRNA (PMID 27188386)
- [NOG protein co-treated with Phenylmercuric Acetate co-treated with the compound co-treated with 4-(5-benzo(1,3)dioxol-5-yl-4-pyridin-2-yl-1H-imidazol-2-yl)benzamide] results in decreased expression of TCF3 mRNA (PMID 27188386)
- [NOG protein co-treated with Phenylmercuric Acetate co-treated with the compound co-treated with 4-(5-benzo(1,3)dioxol-5-yl-4-pyridin-2-yl-1H-imidazol-2-yl)benzamide] results in decreased expression of TCFL5 mRNA (PMID 27188386)
- [NOG protein co-treated with Phenylmercuric Acetate co-treated with the compound co-treated with 4-(5-benzo(1,3)dioxol-5-yl-4-pyridin-2-yl-1H-imidazol-2-yl)benzamide] results in decreased expression of TDRD3 mRNA (PMID 27188386)
- [NOG protein co-treated with Phenylmercuric Acetate co-treated with the compound co-treated with 4-(5-benzo(1,3)dioxol-5-yl-4-pyridin-2-yl-1H-imidazol-2-yl)benzamide] results in decreased expression of TDRKH mRNA (PMID 27188386)
- [NOG protein co-treated with Phenylmercuric Acetate co-treated with the compound co-treated with 4-(5-benzo(1,3)dioxol-5-yl-4-pyridin-2-yl-1H-imidazol-2-yl)benzamide] results in decreased expression of TEF mRNA (PMID 27188386)
- [NOG protein co-treated with Phenylmercuric Acetate co-treated with the compound co-treated with 4-(5-benzo(1,3)dioxol-5-yl-4-pyridin-2-yl-1H-imidazol-2-yl)benzamide] results in decreased expression of TEKT2 mRNA (PMID 27188386)
- [NOG protein co-treated with Phenylmercuric Acetate co-treated with the compound co-treated with 4-(5-benzo(1,3)dioxol-5-yl-4-pyridin-2-yl-1H-imidazol-2-yl)benzamide] results in decreased expression of TERF1 mRNA (PMID 27188386)
- [NOG protein co-treated with Phenylmercuric Acetate co-treated with the compound co-treated with 4-(5-benzo(1,3)dioxol-5-yl-4-pyridin-2-yl-1H-imidazol-2-yl)benzamide] results in decreased expression of TESC mRNA (PMID 27188386)
- [NOG protein co-treated with Phenylmercuric Acetate co-treated with the compound co-treated with 4-(5-benzo(1,3)dioxol-5-yl-4-pyridin-2-yl-1H-imidazol-2-yl)benzamide] results in decreased expression of TESMIN mRNA (PMID 27188386)
- [NOG protein co-treated with Phenylmercuric Acetate co-treated with the compound co-treated with 4-(5-benzo(1,3)dioxol-5-yl-4-pyridin-2-yl-1H-imidazol-2-yl)benzamide] results in decreased expression of TET1 mRNA (PMID 27188386)
- [NOG protein co-treated with Phenylmercuric Acetate co-treated with the compound co-treated with 4-(5-benzo(1,3)dioxol-5-yl-4-pyridin-2-yl-1H-imidazol-2-yl)benzamide] results in decreased expression of TEX15 mRNA (PMID 27188386)
- [NOG protein co-treated with Phenylmercuric Acetate co-treated with the compound co-treated with 4-(5-benzo(1,3)dioxol-5-yl-4-pyridin-2-yl-1H-imidazol-2-yl)benzamide] results in decreased expression of TFDP2 mRNA (PMID 27188386)
- [NOG protein co-treated with Phenylmercuric Acetate co-treated with the compound co-treated with 4-(5-benzo(1,3)dioxol-5-yl-4-pyridin-2-yl-1H-imidazol-2-yl)benzamide] results in decreased expression of TFRC mRNA (PMID 27188386)
- [NOG protein co-treated with Phenylmercuric Acetate co-treated with the compound co-treated with 4-(5-benzo(1,3)dioxol-5-yl-4-pyridin-2-yl-1H-imidazol-2-yl)benzamide] results in decreased expression of TGFBI mRNA (PMID 27188386)
- [NOG protein co-treated with Phenylmercuric Acetate co-treated with the compound co-treated with 4-(5-benzo(1,3)dioxol-5-yl-4-pyridin-2-yl-1H-imidazol-2-yl)benzamide] results in decreased expression of TGIF2 mRNA (PMID 27188386)
- [NOG protein co-treated with Phenylmercuric Acetate co-treated with the compound co-treated with 4-(5-benzo(1,3)dioxol-5-yl-4-pyridin-2-yl-1H-imidazol-2-yl)benzamide] results in decreased expression of THAP9 mRNA (PMID 27188386)
- [NOG protein co-treated with Phenylmercuric Acetate co-treated with the compound co-treated with 4-(5-benzo(1,3)dioxol-5-yl-4-pyridin-2-yl-1H-imidazol-2-yl)benzamide] results in decreased expression of THBS4 mRNA (PMID 27188386)
- [NOG protein co-treated with Phenylmercuric Acetate co-treated with the compound co-treated with 4-(5-benzo(1,3)dioxol-5-yl-4-pyridin-2-yl-1H-imidazol-2-yl)benzamide] results in decreased expression of THEM4 mRNA (PMID 27188386)
- [NOG protein co-treated with Phenylmercuric Acetate co-treated with the compound co-treated with 4-(5-benzo(1,3)dioxol-5-yl-4-pyridin-2-yl-1H-imidazol-2-yl)benzamide] results in decreased expression of THNSL1 mRNA (PMID 27188386)

Compound: dorsomorphin (MeSH C516138)
